EC 1.3.8.4: isovaleryl-CoA dehydrogenase

Reaction catalysed:
- 3-methylbutanoyl-CoA + oxidized [electron-transfer flavoprotein] + H(+) = 3-methylbut-2-enoyl-CoA + reduced [electron-transfer flavoprotein]
Comments:
- Contains a tightly-bound FAD cofactor.
- Pentanoate can act as donor.
- Formerly EC 1.3.99.10.
Class: Oxidoreductases (EC 1.-.-.-) > Acting on the CH-CH group of donors (EC 1.3.-.-) > With a flavin as acceptor (EC 1.3.8.-)
Rhea reactions: 3-methylbutanoyl-CoA + oxidized [electron-transfer flavoprotein] + H(+) = 3-methylbut-2-enoyl-CoA + reduced [electron-transfer flavoprotein] (RHEA:12276)
Cofactors recorded on its proteins: FAD (9)
Pathways recorded on its proteins:
- Amino-acid degradation; L-leucine degradation; (S)-3-hydroxy-3-methylglutaryl-CoA from 3-isovaleryl-CoA (9)

Swiss-Prot proteins (9 in 9 organisms):
- Arabidopsis thaliana (Mouse-ear cress): IVD (Q9SWG0)
- Bos taurus (Bovine): IVD (Q3SZI8)
- Caenorhabditis elegans: acdh-6 (P34275)
- Homo sapiens (Human): IVD (P26440)
- Mus musculus (Mouse): Ivd (Q9JHI5)
- Oryza sativa subsp. japonica (Rice): Os05g0125500 (Q75IM9)
- Pongo abelii (Sumatran orangutan) (Pongo pygmaeus abelii): IVD (Q5RBD5)
- Rattus norvegicus (Rat): Ivd (P12007)
- Solanum tuberosum (Potato): IVD (Q9FS87)
